Pathway figure: Apoptosis induction by granzyme B (GZMB) secreted by NK and CTL cells
Paper: Granzyme B and melittin in cancer immunotherapy: molecular mechanisms and therapeutic perspectives in head and neck cancers. Adam Majchrzak, et al. Front Immunol. 2025;16(NA). PMC12321549, F2
Automatic matches of the figure's words to Homo sapiens gene names (unchecked): BAX, BID, CAD
Automatic matches of the figure's words to Mus musculus gene names (unchecked): Bax, Bid, Cad

Caption: Mechanism of apoptosis induction by granzyme B (GZMB) secreted by NK and CTL cells. GZMB activates the caspase and mitochondrial pathway, leading to DNA fragmentation and death of the target cell
